The biosynthetic pathways of tRNA s4U8 in Bacteria and Archaea
Biosynthesis of Sulfur-Containing tRNA Modifications: A Comparison of Bacterial, Archaeal, and Eukaryotic Pathways. Mirela Čavužić, et al. Biomolecules. 2017 Mar;7(1):27. PMC5372739, F3

The biosynthetic pathways of tRNA s4U8 in Bacteria and Archaea. (A) The biosynthetic pathway of s4U8 in the bacterium E. coli is Fe–S cluster independent, and the sulfur transfer involves persulfide enzyme adducts; (B) The biosynthetic pathway of s4U8 in the archaeon M. maripaludis is Fe–S cluster dependent.
